CFAP57 (Homo sapiens): relations recorded in Comparative Toxicogenomics Database
This database curates links between chemicals and genes. Its gene-to-gene pairs are inferred by rule, often only because both genes are linked to the same chemical, so the cited papers may not show a direct effect.

CFAP57 is affected by Aflatoxin B2 alpha [PMID 30157460]; CGP 52608 [PMID 28238834]; N(alpha)-methyl-L-tryptophan [PMID 31054353]; Resveratrol [PMID 23557933]; aflatoxin B1 [PMID 27153756, 30157460]; atrazine [PMID 22378314]; benzo[a]pyrene [PMID 27901495, 30157460].
CFAP57 is in a complex with RORA.